Ahr: innate immunity interactions
Curated in InnateDB. Organism: Mus musculus.

Ahr interacts with Cyp1a1 (physical association; Cyp1a1 dna). unspecified method, PMID 2550446; unspecified method, PMID 8849333; chromatin immunoprecipitation assay, microglial cell, cerebral cortex, PMID 25690886
Ahr interacts with Il10 (physical association; Il10 dna). chromatin immunoprecipitation assay, regulatory T cell, PMID 20676095
Ahr interacts with Il21 (physical association; Il21 dna). chromatin immunoprecipitation assay, regulatory T cell, PMID 20676095
Ahr interacts with Maf (physical association). anti bait coimmunoprecipitation, regulatory T cell, PMID 20676095; anti tag coimmunoprecipitation, epithelial cell, embryonic kidney cell line, PMID 20676092
Ahr interacts with Nos2 (physical association; Nos2 dna). chromatin immunoprecipitation assay, microglial cell, cerebral cortex, PMID 25690886
Ahr interacts with Stat3 (physical association; Ahr dna). chromatin immunoprecipitation array, T-helper 17 cell, spleen, PMID 20493732
Ahr interacts with Tnf (physical association; Tnf dna). chromatin immunoprecipitation assay, microglial cell, cerebral cortex, PMID 25690886
Bcl11b interacts with Ahr (physical association; Bcl11b dna, Ahr dna). chromatin immunoprecipitation assay, PMID 26231117
Complex of 3 interactors (physical association; Cyp2s1 dna). chromatin immunoprecipitation assays, hepatoma cell line, PMID 17277313